Pathway figure: Hypothetical role of TRPP2 in mechanotransduction
Paper: Function and regulation of TRPP2 at the plasma membrane. Leonidas Tsiokas. Am J Physiol Renal Physiol. 2009 Jul;297(1):F1-F9. PMC2711710, F6
Candidate Homo sapiens genes, from OCR of the figure and alias matching: PLCB3, PLCB2, PKD2, PLCB4, PLCB1, UBXN11, STIM1, NMUR1

Caption: Hypothetical role of TRPP2 in mechanotransduction. Cilium bending in response to fluid shear stress may activate GPCR(s) in a ligand-independent fashion, probably through mechanical stretching of the PM and/or associated cytoskeletal structures (arrows). Activation of GPCR would result in intracellular Ca2+ release from the ER through the IP3pathway and activation of SOCs. ROCs, including plasma membrane TRPP2, could also be activated, resulting in a massive and long-lasting increase in intracellular Ca2+ concentration. Dashed arrow denotes changes in membrane tension in response to cilium bending.
